MNXR197266: reaction in the MetaNetX namespace

Reaction: HPK = 2-hydroxy-6-oxo-6-phenylhexa-2,4-dienoate + H(+)
Mass and charge balanced.
Compounds:
- HPK (MNXM1371071; chebi:228828), C12H10O4, charge 0, SMILES O=C(O)C(=O)/C=C/CC(=O)C1=CC=CC=C1
- 2-hydroxy-6-oxo-6-phenylhexa-2,4-dienoate (MNXM1371073; metacycM:CPD-613), C12H9O4, charge -1, SMILES O=C(/C=C/C=C(\O)C(=O)[O-])C1=CC=CC=C1
- H(+) (MNXM1; mnx:PROTON), H, charge 1, SMILES [H+]

The same reaction in each source database:
- MetaCyc RXN-13319: 2-hydroxy-6-oxo-6-phenylhexa-2,4-dienoate => 2,6-dioxo-6-phenylhexa-3-enoate
